MNXR120165: reaction in the MetaNetX namespace

Reaction: 2-(2,4-dihydroxy-6-oxidobenzoyl)-5-hydroxy-3-methylbenzenolate + 2 H(+) + a soluble [acyl-carrier protein] = a 1-(2,4-dihydroxy-6-methylphenyl)octane-1,3,5,7-tetrone-[acp]
Mass and charge balanced.
EC numbers: 2.3.1

The same reaction in each source database:
- MetaCyc RXN-16532: a 1-(2,4-dihydroxy-6-methylphenyl)octane-1,3,5,7-tetrone-[acp] => 2-(2,4-dihydroxy-6-methylbenzoyl)benzene-1,3,5-triol + a soluble [acyl-carrier protein]
